Air Pollutants (part 6 of 49)
Mus musculus, Comparative Toxicogenomics Database, MeSH D000393

- [Air Pollutants results in increased abundance of [Ozone co-treated with Soot]] which results in increased expression of CAR13 mRNA (PMID 34911549)
- [Air Pollutants results in increased abundance of Ozone] which results in increased expression of CAR13 mRNA (PMID 34911549)
- [Air Pollutants results in increased abundance of [Ozone co-treated with Soot]] which results in decreased expression of CAR14 mRNA (PMID 34911549)
- [Air Pollutants results in increased abundance of Ozone] which results in decreased expression of CAR14 mRNA (PMID 27106289)
- [Air Pollutants results in increased abundance of Ozone] which results in decreased expression of CAR15 mRNA (PMID 34911549)
- [Air Pollutants results in increased abundance of Particulate Matter] which results in increased expression of CAR2 mRNA (PMID 32579111)
- [Air Pollutants results in increased abundance of Ozone] which results in decreased expression of CAR3 mRNA (PMID 24381131)
- [Air Pollutants results in increased abundance of Particulate Matter] which results in increased expression of CAR5A mRNA (PMID 29883952)
- [Air Pollutants results in increased abundance of Particulate Matter] which results in increased expression of CAR6 mRNA (PMID 36008994)
- [Air Pollutants results in increased abundance of [Ozone co-treated with Soot]] which results in decreased expression of CARD10 mRNA (PMID 34911549)
- [Air Pollutants results in increased abundance of [Ozone co-treated with Soot]] which results in decreased expression of CARD11 mRNA (PMID 34911549)
- [Air Pollutants results in increased abundance of Ozone] which results in increased expression of CARD11 mRNA (PMID 34911549)
- [Air Pollutants results in increased abundance of Soot] which results in increased expression of CARD11 mRNA (PMID 34911549)
- [Air Pollutants results in increased abundance of Particulate Matter] which results in decreased expression of CARD14 mRNA (PMID 36008994)
- [Air Pollutants results in increased abundance of [Ozone co-treated with Soot]] which results in decreased expression of CARD6 mRNA (PMID 34911549)
- [Air Pollutants results in increased abundance of [Ozone co-treated with Soot]] which results in increased expression of CARS1 mRNA (PMID 34911549)
- [Air Pollutants results in increased abundance of Particulate Matter] which results in decreased expression of CASKIN1 mRNA (PMID 29883952)
- [Air Pollutants results in increased abundance of Particulate Matter] which results in increased expression of CASKIN1 mRNA (PMID 32579111)
- [Air Pollutants results in increased abundance of [Ozone co-treated with Soot]] which results in decreased expression of CASKIN2 mRNA (PMID 34911549)
- [Air Pollutants results in increased abundance of Particulate Matter] which results in increased expression of CASKIN2 mRNA (PMID 32579111)
- [Air Pollutants results in increased abundance of [Ozone co-treated with Soot]] which results in decreased expression of CASP1 mRNA (PMID 34911549)
- [Air Pollutants results in increased abundance of Ozone] which results in increased cleavage of CASP1 protein (PMID 26731380)
- [Air Pollutants results in increased abundance of Particulate Matter] which results in decreased expression of CASP1 mRNA (PMID 38698414)
- [Air Pollutants results in increased abundance of Particulate Matter] which results in increased cleavage of CASP1 protein (PMID 39979029)
- [Air Pollutants results in increased abundance of Particulate Matter] which results in increased expression of CASP1 mRNA (PMID 34029838)
- [Air Pollutants results in increased abundance of Particulate Matter] which results in increased expression of CASP1 protein (PMID 34029838)
- benzyloxycarbonyltyrosyl-valyl-alanyl-aspartic acid fluoromethyl ketone inhibits the reaction [[Air Pollutants results in increased abundance of Particulate Matter] which results in increased expression of CASP1 mRNA] (PMID 34029838)
- benzyloxycarbonyltyrosyl-valyl-alanyl-aspartic acid fluoromethyl ketone inhibits the reaction [[Air Pollutants results in increased abundance of Particulate Matter] which results in increased expression of CASP1 protein] (PMID 34029838)
- [Lipopolysaccharides affects the susceptibility to [Air Pollutants results in increased abundance of Particulate Matter]] which results in increased activity of CASP1 protein (PMID 37062408)
- TLR4 protein affects the reaction [[Lipopolysaccharides affects the susceptibility to [Air Pollutants results in increased abundance of Particulate Matter]] which results in increased activity of CASP1 protein] (PMID 37062408)
- [Uric Acid affects the susceptibility to [Air Pollutants results in increased abundance of Particulate Matter]] which results in increased activity of CASP1 protein (PMID 37062408)
- [Air Pollutants results in increased abundance of Particulate Matter] which results in increased expression of CASP14 mRNA (PMID 32846909)
- [Air Pollutants results in increased abundance of Ozone] which results in increased expression of CASP3 protein (PMID 26731380)
- [Air Pollutants results in increased abundance of Particulate Matter] which results in increased cleavage of CASP3 protein (PMID 29753072)
- [Air Pollutants results in increased abundance of Particulate Matter] which results in increased expression of CASP3 mRNA (PMID 38705039)
- PRKAA2 protein affects the reaction [[Air Pollutants results in increased abundance of Particulate Matter] which results in increased cleavage of CASP3 protein] (PMID 29753072)
- sodium bisulfide inhibits the reaction [[Air Pollutants results in increased abundance of Ozone] which results in increased expression of CASP3 protein] (PMID 26731380)
- [Air Pollutants results in increased abundance of Particulate Matter] which results in increased expression of CASP4 mRNA (PMID 36008994)
- [Air Pollutants results in increased abundance of Ozone] which results in increased expression of CASP7 mRNA (PMID 34911549)
- [Air Pollutants results in increased abundance of Particulate Matter] which results in increased expression of CASP8 mRNA (PMID 20932730)
- Polyphenols inhibits the reaction [[Air Pollutants results in increased abundance of Particulate Matter] which results in increased expression of CASP8 mRNA] (PMID 20932730)
- [Air Pollutants results in increased abundance of [Ozone co-treated with Soot]] which results in decreased expression of CASQ1 mRNA (PMID 34911549)
- [Air Pollutants results in increased abundance of Soot] which results in decreased expression of CASQ1 mRNA (PMID 34911549)
- [Air Pollutants results in increased abundance of Ozone] which results in decreased expression of CASQ2 mRNA (PMID 34911549)
- [Air Pollutants results in increased abundance of [Ozone co-treated with Soot]] which results in decreased expression of CAT mRNA (PMID 34911549)
- [Air Pollutants results in increased abundance of Particulate Matter] promotes the reaction [Lipopolysaccharides results in increased expression of CAT protein] (PMID 35098763)
- [[Air Pollutants results in increased abundance of Particulate Matter] which co-treated with Lipopolysaccharides] results in increased expression of CAT protein (PMID 35098763)
- [Air Pollutants results in increased abundance of Particulate Matter] which results in decreased expression of CAT mRNA (PMID 20932730)
- [Air Pollutants results in increased abundance of Particulate Matter] which results in decreased expression of CAT protein (PMID 35795853)
- Polyphenols inhibits the reaction [[Air Pollutants results in increased abundance of Particulate Matter] which results in decreased expression of CAT mRNA] (PMID 20932730)
- salvianolic acid B inhibits the reaction [[Air Pollutants results in increased abundance of Particulate Matter] which results in decreased expression of CAT protein] (PMID 35795853)
- ST2825 inhibits the reaction [[Air Pollutants results in increased abundance of Particulate Matter] which results in decreased expression of CAT protein] (PMID 35795853)
- [Air Pollutants results in increased abundance of Ozone] which results in increased expression of CATSPER4 mRNA (PMID 27106289)
- [Air Pollutants results in increased abundance of [Ozone co-treated with Soot]] which results in decreased expression of CAV1 mRNA (PMID 34911549)
- [Air Pollutants results in increased abundance of [Ozone co-treated with Soot]] which results in decreased expression of CAVIN2 mRNA (PMID 34911549)
- [Air Pollutants results in increased abundance of Ozone] which results in decreased expression of CAVIN2 mRNA (PMID 34911549)
- [Air Pollutants results in increased abundance of [Ozone co-treated with Soot]] which results in increased expression of CBARP mRNA (PMID 34911549)
- [Air Pollutants results in increased abundance of Particulate Matter] which results in increased expression of CBARP mRNA (PMID 32579111)
- [Air Pollutants results in increased abundance of Particulate Matter] which results in increased expression of CBFA2T2 mRNA (PMID 32579111)
- [Air Pollutants results in increased abundance of [Ozone co-treated with Soot]] which results in decreased expression of CBFA2T3 mRNA (PMID 34911549)
- [Air Pollutants results in increased abundance of Particulate Matter] which results in increased expression of CBFA2T3 mRNA (PMID 32579111)
- [Air Pollutants results in increased abundance of [Ozone co-treated with Soot]] which results in increased expression of CBLC mRNA (PMID 34911549)
- [Air Pollutants results in increased abundance of Particulate Matter] which results in increased expression of CBLN3 mRNA (PMID 29883952)
- [Air Pollutants results in increased abundance of [Ozone co-treated with Soot]] which results in decreased expression of CBR2 mRNA (PMID 34911549)
- [Air Pollutants results in increased abundance of Ozone] which results in decreased expression of CBR2 mRNA (PMID 34911549)
- [Air Pollutants results in increased abundance of Particulate Matter] which results in decreased expression of CBR2 mRNA (PMID 36008994)
- [Air Pollutants results in increased abundance of [Ozone co-treated with Soot]] which results in increased expression of CBR3 mRNA (PMID 34911549)
- [Air Pollutants results in increased abundance of Ozone] which results in increased expression of CBR3 mRNA (PMID 34911549)
- [Air Pollutants results in increased abundance of [Ozone co-treated with Soot]] which results in increased expression of CBR4 mRNA (PMID 34911549)
- [Air Pollutants results in increased abundance of Ozone] which results in decreased expression of CBS mRNA (PMID 25010831)
- [Air Pollutants results in increased abundance of Ozone] which results in decreased expression of CBS protein (PMID 25010831)
- sodium bisulfide inhibits the reaction [[Air Pollutants results in increased abundance of Ozone] which results in decreased expression of CBS mRNA] (PMID 25010831)
- sodium bisulfide inhibits the reaction [[Air Pollutants results in increased abundance of Ozone] which results in decreased expression of CBS protein] (PMID 25010831)
- [Air Pollutants results in increased abundance of Particulate Matter] which results in increased expression of CBX4 mRNA (PMID 32579111)
- [Air Pollutants results in increased abundance of Soot] which results in increased expression of CBX4 mRNA (PMID 34911549)
- [Air Pollutants results in increased abundance of [Ozone co-treated with Soot]] which results in increased expression of CBX5 mRNA (PMID 34911549)
- [Air Pollutants results in increased abundance of Soot] which results in increased expression of CBX5 mRNA (PMID 34911549)
- [Air Pollutants results in increased abundance of Particulate Matter] which results in increased expression of CBX6 mRNA (PMID 32579111)
- [Air Pollutants results in increased abundance of [Ozone co-treated with Soot]] which results in decreased expression of CBX7 mRNA (PMID 34911549)
- [Air Pollutants results in increased abundance of Ozone] which results in decreased expression of CBX7 mRNA (PMID 27106289, 34911549)
- [Air Pollutants results in increased abundance of [Ozone co-treated with Soot]] which results in increased expression of CBY1 mRNA (PMID 34911549)
- [Air Pollutants results in increased abundance of Ozone] which results in increased expression of CBY1 mRNA (PMID 34911549)
- [Air Pollutants results in increased abundance of Ozone] which results in decreased expression of CC2D2A mRNA (PMID 27106289)
- [Air Pollutants results in increased abundance of [Ozone co-treated with Soot]] which results in increased expression of CCDC103 mRNA (PMID 34911549)
- [Air Pollutants results in increased abundance of Particulate Matter] which results in increased expression of CCDC116 mRNA (PMID 32579111)
- [Air Pollutants results in increased abundance of [Ozone co-treated with Soot]] which results in increased expression of CCDC122 mRNA (PMID 34911549)
- [Air Pollutants results in increased abundance of Particulate Matter] which results in decreased expression of CCDC149 mRNA (PMID 29883952)
- [Air Pollutants results in increased abundance of Ozone] which results in decreased expression of CCDC150 mRNA (PMID 27106289)
- [Air Pollutants results in increased abundance of [Ozone co-treated with Soot]] which results in increased expression of CCDC158 mRNA (PMID 34911549)
- [Air Pollutants results in increased abundance of Ozone] which results in increased expression of CCDC158 mRNA (PMID 34911549)
- [Air Pollutants results in increased abundance of Particulate Matter] which results in increased expression of CCDC159 mRNA (PMID 32579111)
- [Air Pollutants results in increased abundance of [Ozone co-treated with Soot]] which results in increased expression of CCDC18 mRNA (PMID 34911549)
- [Air Pollutants results in increased abundance of Ozone] which results in increased expression of CCDC18 mRNA (PMID 34911549)
- [Air Pollutants results in increased abundance of Particulate Matter] which results in decreased expression of CCDC18 mRNA (PMID 36008994)
- [Air Pollutants results in increased abundance of [Ozone co-treated with Soot]] which results in decreased expression of CCDC184 mRNA (PMID 34911549)
- [Air Pollutants results in increased abundance of Ozone] which results in decreased expression of CCDC184 mRNA (PMID 34911549)
- [Air Pollutants results in increased abundance of Particulate Matter] which results in increased expression of CCDC190 mRNA (PMID 32579111)
- [Air Pollutants results in increased abundance of Particulate Matter] which results in increased expression of CCDC191 mRNA (PMID 29883952)
- [Air Pollutants results in increased abundance of [Ozone co-treated with Soot]] which results in increased expression of CCDC25 mRNA (PMID 34911549)
- [Air Pollutants results in increased abundance of Ozone] which results in decreased expression of CCDC28B mRNA (PMID 34911549)
- [Air Pollutants results in increased abundance of Ozone] which results in decreased expression of CCDC30 mRNA (PMID 34911549)
- [Air Pollutants results in increased abundance of [Ozone co-treated with Soot]] which results in increased expression of CCDC34 mRNA (PMID 34911549)
- [Air Pollutants results in increased abundance of Ozone] which results in increased expression of CCDC34 mRNA (PMID 34911549)
- [Air Pollutants results in increased abundance of [Ozone co-treated with Soot]] which results in increased expression of CCDC39 mRNA (PMID 34911549)
- [Air Pollutants results in increased abundance of [Ozone co-treated with Soot]] which results in decreased expression of CCDC42 mRNA (PMID 34911549)
- [Air Pollutants results in increased abundance of Ozone] which results in decreased expression of CCDC42 mRNA (PMID 34911549)
- [Air Pollutants results in increased abundance of [Ozone co-treated with Soot]] which results in increased expression of CCDC57 mRNA (PMID 34911549)
- [Air Pollutants results in increased abundance of [Ozone co-treated with Soot]] which results in increased expression of CCDC61 mRNA (PMID 34911549)
- [Air Pollutants results in increased abundance of [Ozone co-treated with Soot]] which results in increased expression of CCDC65 mRNA (PMID 34911549)
- [Air Pollutants results in increased abundance of [Ozone co-treated with Soot]] which results in increased expression of CCDC77 mRNA (PMID 34911549)
- [Air Pollutants results in increased abundance of [Ozone co-treated with Soot]] which results in increased expression of CCDC78 mRNA (PMID 34911549)
- [Air Pollutants results in increased abundance of Particulate Matter] which results in decreased expression of CCDC83 mRNA (PMID 29883952)
- [Air Pollutants results in increased abundance of [Ozone co-treated with Soot]] which results in decreased expression of CCDC85A mRNA (PMID 34911549)
- [Air Pollutants results in increased abundance of Ozone] which results in decreased expression of CCDC85A mRNA (PMID 27106289, 34911549)
- [Air Pollutants results in increased abundance of Ozone] which results in decreased expression of CCDC85B mRNA (PMID 34911549)
- [Air Pollutants results in increased abundance of Particulate Matter] which results in increased expression of CCDC85B mRNA (PMID 36008994)
- [Air Pollutants results in increased abundance of [Ozone co-treated with Soot]] which results in increased expression of CCDC86 mRNA (PMID 34911549)
- [Air Pollutants results in increased abundance of Ozone] which results in increased expression of CCDC86 mRNA (PMID 34911549)
- [Air Pollutants results in increased abundance of [Ozone co-treated with Soot]] which results in increased expression of CCDC87 mRNA (PMID 34911549)
- [Air Pollutants results in increased abundance of Ozone] which results in increased expression of CCDC87 mRNA (PMID 34911549)
- [Air Pollutants results in increased abundance of Particulate Matter] which results in increased expression of CCDC88C mRNA (PMID 29883952, 32579111)
- [Air Pollutants results in increased abundance of [Ozone co-treated with Soot]] which results in increased expression of CCDC89 mRNA (PMID 34911549)
- [Air Pollutants results in increased abundance of Ozone] which results in increased expression of CCDC89 mRNA (PMID 34911549)
- [Air Pollutants results in increased abundance of [Ozone co-treated with Soot]] which results in decreased expression of CCDC9 mRNA (PMID 34911549)
- [Air Pollutants results in increased abundance of Particulate Matter] which results in increased expression of CCDC91 mRNA (PMID 32579111)
- [Air Pollutants results in increased abundance of [Ozone co-treated with Soot]] which results in increased expression of CCDC96 mRNA (PMID 34911549)
- [Air Pollutants results in increased abundance of Ozone] which results in increased expression of CCDC96 mRNA (PMID 34911549)
- [Air Pollutants results in increased abundance of [Carbon Monoxide co-treated with Nitrogen Oxides co-treated with Sulfur Dioxide]] which results in decreased expression of CCL1 mRNA (PMID 29621558)
- [Air Pollutants results in increased abundance of Particulate Matter] which results in decreased expression of CCL1 mRNA (PMID 29621558)
- [Air Pollutants results in increased abundance of Ozone] which results in increased expression of CCL11 mRNA (PMID 26203683)
- [Air Pollutants results in increased abundance of [Ozone co-treated with Soot]] which results in increased expression of CCL12 mRNA (PMID 34911549)
- [Air Pollutants results in increased abundance of Ozone] which results in increased expression of CCL12 mRNA (PMID 27106289)
- [Air Pollutants results in increased abundance of [Ozone co-treated with Soot]] which results in increased expression of CCL17 mRNA (PMID 34911549)
- [Air Pollutants results in increased abundance of Ozone] which results in increased expression of CCL17 mRNA (PMID 27106289)
- [Air Pollutants results in increased abundance of Particulate Matter] which results in increased expression of CCL17 mRNA (PMID 36008994)
- [Air Pollutants results in increased abundance of [Ozone co-treated with Soot]] which results in increased expression of CCL2 mRNA (PMID 34911549)
- [Air Pollutants results in increased abundance of Ozone] which affects the expression of CCL2 protein (PMID 22066571)
- [Air Pollutants results in increased abundance of Ozone] which results in increased expression of CCL2 mRNA (PMID 26203683, 27106289, 34911549)
- [Air Pollutants results in increased abundance of Particulate Matter] which results in decreased expression of CCL2 mRNA (PMID 37888673)
- [Air Pollutants results in increased abundance of Particulate Matter] which results in increased expression of CCL2 mRNA (PMID 30682754, 36008994)
- TNFRSF1A affects the reaction [[Air Pollutants results in increased abundance of Ozone] which affects the expression of CCL2 protein] (PMID 22066571)
- [Air Pollutants results in increased abundance of Ozone] which results in increased expression of CCL20 mRNA (PMID 24381131, 24823369, 27106289)
- TNFRSF1B promotes the reaction [[Air Pollutants results in increased abundance of Ozone] which results in increased expression of CCL20 mRNA] (PMID 24823369)
- [Air Pollutants results in increased abundance of [Ozone co-treated with Soot]] which results in decreased expression of CCL21A mRNA (PMID 34911549)
- [Air Pollutants results in increased abundance of Ozone] which results in decreased expression of CCL21A mRNA (PMID 34911549)
- [Air Pollutants results in increased abundance of Ozone] which results in increased expression of CCL21B mRNA (PMID 34911549)
- [Air Pollutants results in increased abundance of Soot] which results in decreased expression of CCL21B mRNA (PMID 34911549)
- [Air Pollutants results in increased abundance of [Ozone co-treated with Soot]] which results in decreased expression of CCL21D mRNA (PMID 34911549)
- [Air Pollutants results in increased abundance of Ozone] which results in decreased expression of CCL21D mRNA (PMID 34911549)
- [Air Pollutants results in increased abundance of Soot] which results in increased expression of CCL21D mRNA (PMID 34911549)
- [Air Pollutants results in increased abundance of [Ozone co-treated with Soot]] which results in increased expression of CCL22 mRNA (PMID 34911549)
- [Air Pollutants results in increased abundance of Ozone] which results in increased expression of CCL22 mRNA (PMID 27106289, 34911549)
- [MBL1 co-treated with MBL2] promotes the reaction [[Air Pollutants results in increased abundance of Ozone] which results in increased expression of CCL22 mRNA] (PMID 27106289)
- [Air Pollutants results in increased abundance of Particulate Matter] which results in increased expression of CCL3 mRNA (PMID 36008994)
- [Air Pollutants results in increased abundance of Particulate Matter] which results in increased expression of CCL4 mRNA (PMID 36008994)
- [Air Pollutants results in increased abundance of [Ozone co-treated with Soot]] which results in decreased expression of CCL5 mRNA (PMID 34911549)
- [Air Pollutants results in increased abundance of Ozone] which results in decreased expression of CCL5 mRNA (PMID 34911549)
- [Air Pollutants results in increased abundance of Particulate Matter] which results in increased expression of CCL5 mRNA (PMID 34356074, 36008994)
- [Air Pollutants results in increased abundance of [Ozone co-treated with Soot]] which results in increased expression of CCL6 mRNA (PMID 34911549)
- [Air Pollutants results in increased abundance of Ozone] which results in increased expression of CCL6 mRNA (PMID 34911549)
- [Air Pollutants results in increased abundance of Particulate Matter] which results in increased expression of CCL6 mRNA (PMID 32579111)
- [Air Pollutants results in increased abundance of Soot] which results in increased expression of CCL6 mRNA (PMID 34911549)
- [Air Pollutants results in increased abundance of [Ozone co-treated with Soot]] which results in increased expression of CCL7 mRNA (PMID 34911549)
- [Air Pollutants results in increased abundance of Ozone] which results in increased expression of CCL7 mRNA (PMID 27106289, 34911549)
- [Air Pollutants results in increased abundance of Particulate Matter] which results in increased expression of CCL7 mRNA (PMID 36008994)
- [Air Pollutants results in increased abundance of Ozone] which results in increased expression of CCL8 mRNA (PMID 26203683)
- [[Air Pollutants results in increased abundance of Particulate Matter] which co-treated with Ovalbumin] results in increased expression of CCL8 mRNA (PMID 32846909)
- [Air Pollutants results in increased abundance of Soot] which results in increased expression of CCL9 mRNA (PMID 34911549)
- [Air Pollutants results in increased abundance of [Ozone co-treated with Soot]] which results in increased expression of CCN1 mRNA (PMID 34911549)
- [Air Pollutants results in increased abundance of Ozone] which results in increased expression of CCN1 mRNA (PMID 34911549)
- [Air Pollutants results in increased abundance of [Ozone co-treated with Soot]] which results in increased expression of CCN4 mRNA (PMID 34911549)
- [Air Pollutants results in increased abundance of Ozone] which results in increased expression of CCN4 mRNA (PMID 34911549)
- [Air Pollutants results in increased abundance of [Ozone co-treated with Soot]] which results in decreased expression of CCN5 mRNA (PMID 34911549)
- [Air Pollutants results in increased abundance of Ozone] which results in decreased expression of CCN5 mRNA (PMID 34911549)
- [Air Pollutants results in increased abundance of Soot] which results in decreased expression of CCN5 mRNA (PMID 34911549)
- [Air Pollutants results in increased abundance of [Ozone co-treated with Soot]] which results in increased expression of CCNA1 mRNA (PMID 34911549)
- [Air Pollutants results in increased abundance of Ozone] which results in increased expression of CCNA1 mRNA (PMID 34911549)
- [Air Pollutants results in increased abundance of [Ozone co-treated with Soot]] which results in increased expression of CCNA2 mRNA (PMID 34911549)
- [Air Pollutants results in increased abundance of Ozone] which results in increased expression of CCNA2 mRNA (PMID 27106289, 34911549)
- [Air Pollutants results in increased abundance of Particulate Matter] which results in decreased expression of CCNA2 mRNA (PMID 36008994)
- [Air Pollutants results in increased abundance of [Ozone co-treated with Soot]] which results in increased expression of CCNB1 mRNA (PMID 34911549)
- [Air Pollutants results in increased abundance of Ozone] which results in increased expression of CCNB1 mRNA (PMID 27106289, 34911549)
- [Air Pollutants results in increased abundance of Particulate Matter] which results in decreased expression of CCNB1 mRNA (PMID 36008994)
- [Air Pollutants results in increased abundance of [Ozone co-treated with Soot]] which results in increased expression of CCNB2 mRNA (PMID 34911549)
- [Air Pollutants results in increased abundance of Ozone] which results in increased expression of CCNB2 mRNA (PMID 27106289, 34911549)
- [Air Pollutants results in increased abundance of Particulate Matter] which results in decreased expression of CCNB2 mRNA (PMID 36008994)
- [Air Pollutants results in increased abundance of [Ozone co-treated with Soot]] which results in increased expression of CCND1 mRNA (PMID 34911549)
- [Air Pollutants results in increased abundance of Ozone] which results in increased expression of CCND1 mRNA (PMID 34911549)
- [Air Pollutants results in increased abundance of Particulate Matter] which results in increased expression of CCND1 mRNA (PMID 34356074)
- [Air Pollutants results in increased abundance of [Ozone co-treated with Soot]] which results in increased expression of CCNE1 mRNA (PMID 34911549)
- [Air Pollutants results in increased abundance of Ozone] which results in increased expression of CCNE1 mRNA (PMID 27106289, 34911549)
- [Air Pollutants results in increased abundance of [Ozone co-treated with Soot]] which results in increased expression of CCNE2 mRNA (PMID 34911549)
- [Air Pollutants results in increased abundance of Ozone] which results in increased expression of CCNE2 mRNA (PMID 27106289, 34911549)
- [Air Pollutants results in increased abundance of Particulate Matter] which results in decreased expression of CCNE2 mRNA (PMID 36008994)
- [Air Pollutants results in increased abundance of [Ozone co-treated with Soot]] which results in increased expression of CCNF mRNA (PMID 34911549)
- [Air Pollutants results in increased abundance of Ozone] which results in increased expression of CCNF mRNA (PMID 27106289, 34911549)
- [Air Pollutants results in increased abundance of Ozone] which results in increased expression of CCNG1 mRNA (PMID 34911549)
- [Air Pollutants results in increased abundance of Ozone] which results in decreased expression of CCNG2 mRNA (PMID 27106289)
- [Air Pollutants results in increased abundance of Particulate Matter] which results in decreased expression of CCNG2 mRNA (PMID 32780721)
- [Air Pollutants results in increased abundance of [Ozone co-treated with Soot]] which results in decreased expression of CCNL2 mRNA (PMID 34911549)
- [Air Pollutants results in increased abundance of [Ozone co-treated with Soot]] which results in increased expression of CCNO mRNA (PMID 34911549)
- [Air Pollutants results in increased abundance of Ozone] which results in increased expression of CCNO mRNA (PMID 34911549)
- [Air Pollutants results in increased abundance of Ozone] which results in decreased expression of CCNT1 mRNA (PMID 34911549)
- [Air Pollutants results in increased abundance of Ozone] which results in decreased expression of CCNY mRNA (PMID 27106289)
- [Air Pollutants results in increased abundance of [Ozone co-treated with Soot]] which results in increased expression of CCR1 mRNA (PMID 34911549)
- [Air Pollutants results in increased abundance of Ozone] which results in increased expression of CCR1 mRNA (PMID 27106289)
